Glutamate metabolism in Pseudomonas aeruginosa UCBPP-PA14
Subsystem of Pseudomonas aeruginosa UCBPP-PA14 (BioModels MODEL2106110001), a genome-scale metabolic model of Pseudomonas aeruginosa UCBPP-PA14. It holds 8 reactions and 16 genes.

1. Glutamate synthase (NADPH), EC 1.4.1.13, 1.4.1.14
   NADP + 2 L-Glutamate <-> NADPH + 2-Oxoglutarate + L-Glutamine + H+  (cytosol)
   Genes: gltB [PA14_66570] and gltD [PA14_66560]
   Rhea 15501, 15502; KEGG R00114; MetaNetX MNXR31609

2. Aspartate transaminase, EC 2.6.1.1
   2-Oxoglutarate + L-Aspartate <-> L-Glutamate + Oxaloacetate  (cytosol)
   Genes: aspC [PA14_65770]
   Rhea 21824, 21825; KEGG R00355; MetaNetX MNXR32641

3. glutamine synthetase, EC 6.3.1.2
   ATP + NH3 + L-Glutamate -> ADP + Phosphate + L-Glutamine + H+  (cytosol)
   Genes: PA14_20670 or PA14_03860 or PA14_38140 or PA14_72850 or PA14_72690 or spuB [PA14_03880] or glnA [PA14_67600]
   KEGG R00253

4. Nicotinate-mononucleotide adenylyltransferase, EC 6.3.5.1
   H2O + ATP + L-Glutamine + Deamido-NAD -> NAD + PPi + AMP + L-Glutamate + H+  (cytosol)
   Genes: nadE [PA14_64980]
   Rhea 24384, 24385; KEGG R00257; MetaNetX MNXR33034

5. Glutamyl-tRNA synthetase, EC 6.1.1.17, 6.1.1.24
   ATP + L-Glutamate + tRNA-Glu -> PPi + AMP + L-Glutamyl-tRNA-Glu  (cytosol)
   Genes: gltx [PA14_23560]
   KEGG R05578; MetaNetX MNXR48752
   Note: *JAB 02/19/14 - removed PA4724 as PA3134 is annotated and essential, PA4724 is low similarity (2e-26) and may have slightly different function

6. Glutamine-fructose-6-phosphate transaminase, EC 2.6.1.16
   L-Glutamine + D-fructose-6-phosphate <-> L-Glutamate + D-Glucosamine phosphate  (cytosol)
   Genes: glmS [PA14_73170]
   Rhea 13237, 13238; KEGG R00768; MetaNetX MNXR79233

7. Carbamoyl-phosphate synthase (glutamine-hydrolysing), EC 6.3.5.5
   H2O + 2 ATP + L-Glutamine + H2CO3 -> 2 ADP + Phosphate + L-Glutamate + H+ + Carbamoylphosphate  (cytosol)
   Genes: carA [PA14_62930] and carB [PA14_62910]
   Rhea 18633, 18634; KEGG R00575; MetaNetX MNXR33037

8. Glutamine phosphoribosyldiphosphate amidotransferase, EC 2.4.2.14
   H2O + L-Glutamine + PRPP -> PPi + L-Glutamate + 5-Phosphoribosylamine + H+  (cytosol)
   Genes: purF [PA14_23920]
   Rhea 14905, 14906; KEGG R01072; MetaNetX MNXR69167
   Note: *JAB 01/31/14 - swapped direction chemical reaction was written, functionality stays same as in SEED

Genes: gltB, gltD, nadE, PA14_20670, PA14_03860, PA14_38140, PA14_72850, PA14_72690, spuB, glnA, carA, carB, purF, gltx, aspC, glmS